frizzled 4
KEGG ortholog K02354
Symbol: FZD4, fz4, CD344

[Pathways]
- mTOR signaling pathway (map04150)
- Wnt signaling pathway (map04310)
- Hippo signaling pathway (map04390)
- Cadherin signaling (map04519)
- Signaling pathways regulating pluripotency of stem cells (map04550)
- Melanogenesis (map04916)
- Cushing syndrome (map04934)
- Alzheimer disease (map05010)
- Pathways of neurodegeneration - multiple diseases (map05022)
- Human papillomavirus infection (map05165)
- Pathways in cancer (map05200)
- Proteoglycans in cancer (map05205)
- Basal cell carcinoma (map05217)
- Breast cancer (map05224)
- Hepatocellular carcinoma (map05225)
- Gastric cancer (map05226)

[Diseases]
- Familial exudative vitreoretinopathy (H00589)

[Functional classification]
- KEGG Orthology (KO) > Brite Hierarchies > Protein families: signaling and cellular processes > G protein-coupled receptors
- KEGG Orthology (KO) > Brite Hierarchies > Protein families: signaling and cellular processes > CD molecules
- G protein-coupled receptors > Frizzled / Smoothened family
- CD molecules > Proteins

[Genes in model organisms]
- Homo sapiens (human): FZD4
- Mus musculus (house mouse): Fzd4
- Drosophila melanogaster (fruit fly): fz4
- Caenorhabditis elegans (nematode): mig-1
- Rattus norvegicus (rat): Fzd4
- Danio rerio (zebrafish): fzd4

[Cross-references]
- GO: 0042813

[References]
- Kirikoshi H et al. Molecular cloning and characterization of human Frizzled-4 on chromosome 11q14-q21. Biochem Biophys Res Commun 264:955-61 (1999) doi:10.1006/bbrc.1999.1612
